Caption: Summary of the reactions of BpsA and BpsB. BpsA catalyzes the synthesis of alkylpyrones and alkylresorcinols. The main in vivo products produced by B. subtilis carrying bpsA are triketide pyrones, and those produced by B. subtilis carrying both bpsA and bpsB are their methyl ethers. This major pathway is highlighted with thick arrows and squares. Small amounts of tetraketide pyrones and resorcinols also are produced as by-products.
Paper: Biosynthesis of Aliphatic Polyketides by Type III Polyketide Synthase and Methyltransferase in Bacillus subtilis . Chiaki Nakano, et al. J Bacteriol. 2009 Aug;191(15):4916-4923. PMC2715739, F4
Pathway figure: Summary of the reactions of BpsA and BpsB
